Intercellular mitochondrial transfer—pathways and molecular players
Transmitophagy in the heart: An overview of molecular mechanisms and implications for pathophysiology. Joshua Kramer, et al. Acta Pharm Sin B. 2026 Jan;16(1). PMC12828082, F2

Intercellular mitochondrial transfer—pathways and molecular players. Mitochondria or fragments are transferred between cells by several mechanisms. Exophers (1–5 μm) encapsulate damaged mitochondria and other debris, which are extruded from cardiomyocytes and engulfed by macrophages through recognition of phosphatidylserine (PS) by the MerTK receptor. Migrasomes (∼3 μm), formed during cell migration, carry mitochondria and contain markers like TSPAN4 and NDST1, facilitating uptake by macrophages. Tunneling nanotubes (TNTs) (50–200 nm), up to 200 μm long, are actin-based conduits that connect cells, allowing direct mitochondrial transfer from cardiomyocytes to fibroblasts, macrophages, and neighboring cardiomyocytes, regulated by Myo10 (Myosin-X) and the Exocyst complex. Extracellular vesicles (EVs) (30–1000 nm) shuttle mitochondrial fragments to macrophages and fibroblasts. Tight and gap junctions facilitate the transfer of small molecules like ATP through specialized channels, with gap junctions allowing direct transfer of molecules through ∼1–2 nm channels. Figure generated in BioRender

Possible Homo sapiens genes, matched automatically to the figure's text: MYO10, NDST1, MERTK
